TFPT (Homo sapiens): relations recorded in Comparative Toxicogenomics Database
Pathway Commons computed the links between genes from records about chemicals. Many just mean that two genes share a chemical or a treatment in the cited papers.

TFPT has its expression controlled by PPARA [PMID 19710929].
TFPT is affected by CGP 52608 [PMID 28238834]; FR900359 [PMID 37730182]; Lactic Acid [PMID 30851411]; all-trans-retinoic acid [PMID 33167477]; aristolochic acid A [PMID 33212167]; caffeine [PMID 35688186]; coumarin [PMID 35688186]; doxorubicin [PMID 29803840]; hexadecanoic acid [PMID 28073184]; methyl methanesulfonate [PMID 23649840]; nickel atom [PMID 25583101]; pirinixic acid [PMID 19710929]; quercetin [PMID 35688186]; urethane [PMID 28818685]; valproic acid [PMID 29154799].
TFPT is in a complex with RORA.